Reaction: methylcobalamin:N-acetyldemethylphosphinothricin P-methyltransferase
KEGG reaction R08873

Equation:
N-Acetyldemethylphosphinothricin + Methylcobalamin + S-Adenosyl-L-methionine + H+ + e- <=> N-Acetylphosphinothricin + Cob(II)alamin + 5'-Deoxyadenosine + L-Methionine

Compounds:
S-Adenosyl-L-methionine (C00019, C15H22N6O5S)
L-Methionine (C00073, C5H11NO2S)
H+ (C00080, H)
Cob(II)alamin (C00541, C62H88CoN13O14P)
5'-Deoxyadenosine (C05198, C10H13N5O3)
e- (C05359)
Methylcobalamin (C06453, C63H91CoN13O14P)
N-Acetyldemethylphosphinothricin (C17949, C6H12NO5P)
N-Acetylphosphinothricin (C17952, C7H14NO5P)

Substrate-product pairs:
S-Adenosyl-L-methionine / L-Methionine (RC00021)
Cob(II)alamin / Methylcobalamin (RC01144)
N-Acetyldemethylphosphinothricin / N-Acetylphosphinothricin (RC02376)

Enzymes:
N-acetyldemethylphosphinothricin P-methyltransferase (EC 2.1.1.326)

Orthologs:
P-methyltransferase (phpK, K12914)

Comment:
radical SAM
